Relations of Homo sapiens NANOGNB in Comparative Toxicogenomics Database, through Pathway Commons

NANOGNB is affected by benzo[a]pyrene [PMID 27901495]; benzo[e]pyrene [PMID 30157460]; methapyrilene [PMID 30157460].